Pathway: UDP-N-acetyl-alpha-D-glucosamine biosynthesis
Organism: Drosophila melanogaster (Fruit fly)

Class: Nucleotide-sugar biosynthesis

Sub-pathway: N-acetyl-alpha-D-glucosamine 1-phosphate from alpha-D-glucosamine 6-phosphate (route I)
Step 1 of 2: Probable glucosamine 6-phosphate N-acetyltransferase, gene Gnpnat, UniProt Q9VAI0, EC 2.3.1.4
  D-glucosamine 6-phosphate + acetyl-CoA = N-acetyl-D-glucosamine 6-phosphate + CoA + H(+) [RHEA:10292]

Sub-pathway: alpha-D-glucosamine 6-phosphate from D-fructose 6-phosphate
Step 1 of 1: Glucosamine-6-phosphate deaminase, gene Gnpda, UniProt Q9VMP9, EC 3.5.99.6
  alpha-D-glucosamine 6-phosphate + H2O = beta-D-fructose 6-phosphate + NH4(+) [RHEA:12172]
  Location: Cytoplasm
  Evidence for the pathway: by similarity
